Glk-1 biosynthetic gene cluster from Bacillus cereus strain CMCC P0011 plasmid pRML05 (MIBiG BGC0002899)

Organism: Bacillus cereus strain CMCC P0011 plasmid pRML05 (NCBI taxon 1396)
Biosynthetic class: ribosomal, RiPP (RiPP type Glycocin; Core peptide was obtained using LahT150, a protease homologous to "ANC17025.1"; peptidases WR51_29305; precursor peptide WR51_29320, core GWRDHLRWGADFGRGLVSFPYGCGMGDAYIKGSTYTSSGGGYLKGSYGSR)
Locus: CP011154.1, positions 283259-289017. Evidence linking the locus to the compound: Heterologous expression [doi:10.1038/s41467-022-33890-w]
Annotation: completeness complete, quality medium, entry pending.

Compounds
- Glk-1: C247H359N69O75S2, 5555.5800 Da; class Glycopeptide; moieties S-glycosylation with one N-acetylhexosamine ; structure evidence: Mass spectrometry [doi:10.1038/s41467-022-33890-w]; MS/MS [doi:10.1038/s41467-022-33890-w]

Genes, in cluster order
- WR51_29300 (ANC17024.1): type_I_hlyD: type I secretion membrane fusion protein, HlyD family. predicted role: transport
- WR51_29305 (ANC17025.1): protease. predicted role: biosynthetic; domains Peptidase_C39, TIGR01193
- WR51_29310 (ANC17026.1): hypothetical protein
- WR51_29315 (ANC17027.1): glycosyltransferase. predicted role: biosynthetic, additional; domains Glycos_transf_2
- WR51_29320 (ANC17028.1): precursor

References: doi:10.1038/s41467-022-33890-w